Organism: Mus musculus

Receptors in cell-cell communication lists:
1. [this ligand] (Cadherin-3): listed by CellChatDB v2, ConnectomeDB2025, NicheNet v1; CDH signalling; cell-cell contact; KEGG: hsa04514; inferred from the human pair; PMID 28045038
2. Igf1r (Insulin-like growth factor 1 receptor): listed by NicheNet v1; predicted

Ligand: Cdh3
Protein name: Cadherin-3